A glycan

## Properties
- Mass: 541.5 (Ser/Thr)
- Composition: (Gal)1 (Galf)1 (GlcNAc3Me)1 (Ser/Thr)1

Name of this glycan: (Gal)1 (Galf)1 (GlcNAc3Me)1 (Ser/Thr)1
KEGG glycan G08020

## Cross-references
- CCSD
- GlyTouCan: G81654IJ
- JCGGDB: JCGG-STR001034
